lead acetate
Cavia porcellus, Comparative Toxicogenomics Database, MeSH C008261

Lead acetate results in decreased expression of protein:
- IFNG (PMID 23928832)

Lead acetate results in increased expression of protein:
- IL4 (PMID 23928832)

Interactions in context:
- lead acetate inhibits the reaction [ovalbumin-alum results in increased secretion of IFNG protein] (PMID 23088908)
- [ovalbumin-alum co-treated with lead acetate] results in increased secretion of IFNG protein (PMID 23088908)
- lead acetate promotes the reaction [ovalbumin-alum results in increased secretion of IL4 protein] (PMID 23088908)

Effects on cell and tissue processes:
- lead acetate results in decreased action potential initiation, in Cochlea (PMID 12062763)
- lead acetate promotes the reaction [ovalbumin-alum results in increased basophil chemotaxis], in Lung (PMID 23088908)
- lead acetate results in increased basophil chemotaxis, in Lung (PMID 23928832)
- lead acetate results in increased histamine secretion involved in inflammatory response, in Serum (PMID 23928832)
- lead acetate results in decreased neuronal stem cell population maintenance, in Neocortex (PMID 22812564)
- lead acetate promotes the reaction [ovalbumin-alum results in increased positive regulation of eosinophil extravasation], in Lung (PMID 23088908)
- lead acetate results in increased positive regulation of eosinophil extravasation, in Lung (PMID 23928832)
- lead acetate results in increased positive regulation of immunoglobulin production, in Serum (PMID 23928832)
- lead acetate affects the reaction [ovalbumin-alum results in increased positive regulation of lymphocyte migration], in Lung (PMID 23088908)
- lead acetate results in increased positive regulation of lymphocyte migration, in Lung (PMID 23928832)
- lead acetate results in increased positive regulation of monocyte extravasation, in Lung (PMID 23928832)
- lead acetate promotes the reaction [ovalbumin-alum results in increased positive regulation of neutrophil extravasation], in Lung (PMID 23088908)
- lead acetate results in increased positive regulation of neutrophil extravasation, in Lung (PMID 23928832)
- lead acetate results in increased positive regulation of phospholipase A2 activity, in Blood (PMID 23030477)
- lead acetate promotes the reaction [Methacholine Chloride results in increased positive regulation of smooth muscle contraction], in Trachea (PMID 23928832)
- lead acetate promotes the reaction [ovalbumin-alum promotes the reaction [Ovalbumin results in increased positive regulation of smooth muscle contraction]], in Trachea, Muscle, Smooth (PMID 23088908)
- lead acetate promotes the reaction [Ovalbumin results in increased positive regulation of smooth muscle contraction], in Trachea (PMID 23928832)
- [ovalbumin-alum co-treated with lead acetate] promotes the reaction [Methacholine Chloride results in increased positive regulation of smooth muscle contraction], in Trachea, Muscle, Smooth (PMID 23088908)
- lead acetate results in decreased response to auditory stimulus, in Cochlea (PMID 12062763)
